L-methionine biosynthesis via de novo pathway in Bacillus sp. (strain MGA3)

Class: Amino-acid biosynthesis

Sub-pathway: L-homoserine from L-aspartate
Step 1 of 3: Aspartokinase, gene lysC, UniProt Q59229, EC 2.7.2.4
  L-aspartate + ATP = 4-phospho-L-aspartate + ADP [RHEA:23776]
  Regulation: Lysine-sensitive.
